Cofactor and Prosthetic Group Biosynthesis in Escherichia coli str. K-12 substr. MG1655
Subsystem of iJO1366, a genome-scale metabolic model of Escherichia coli str. K-12 substr. MG1655. It holds 219 reactions and 179 genes.

- Apoprotein + CoA → Acyl carrier protein + H+ + Adenosine 3',5'-bisphosphate in the cytosol. Acyl-carrier protein synthase (EC 2.7.8.7), encoded by acpT or acpS.
- Chorismate + L-Glutamine → 4-amino-4-deoxychorismate + L-Glutamate in the cytosol. 4-amino-4-deoxychorismate synthase (EC 2.6.1.85), encoded by pabA and pabB.
- 4-amino-4-deoxychorismate → 4-Aminobenzoate + H+ + Pyruvate in the cytosol. 4-aminobenzoate synthase (EC 4.1.3.38), encoded by pabC.
- 4-Aminobenzoate + 6-hydroxymethyl-dihydropterin pyrophosphate → Dihydropteroate + Diphosphate in the cytosol. Dihydropteroate synthase (EC 2.5.1.15), encoded by folP.
- ATP + Dihydropteroate + L-Glutamate → ADP + 7,8-Dihydrofolate + H+ + Phosphate in the cytosol. Dihydrofolate synthase (EC 6.3.2.12, 6.3.2.17), encoded by folC.
- 7,8-Dihydrofolate + H+ + NADPH ⇌ NADP+ + 5,6,7,8-Tetrahydrofolate in the cytosol. Dihydrofolate reductase (EC 1.5.1.3), encoded by folM or folA.
- Glyceraldehyde 3-phosphate + H+ + Pyruvate → CO2 + 1-deoxy-D-xylulose 5-phosphate in the cytosol. 1-deoxy-D-xylulose 5-phosphate synthase (EC 2.2.1.7), encoded by dxs.
- 1-deoxy-D-xylulose 5-phosphate + H+ + NADPH → 2-C-methyl-D-erythritol 4-phosphate + NADP+ in the cytosol. 1-deoxy-D-xylulose reductoisomerase (EC 1.1.1.267), encoded by dxr.
- 2-C-methyl-D-erythritol 4-phosphate + CTP + H+ → 4-(cytidine 5'-diphospho)-2-C-methyl-D-erythritol + Diphosphate in the cytosol. 2-C-methyl-D-erythritol 4-phosphate cytidylyltransferase (EC 2.7.7.60), encoded by ispD.
- 4-(cytidine 5'-diphospho)-2-C-methyl-D-erythritol + ATP → 2-phospho-4-(cytidine 5'-diphospho)-2-C-methyl-D-erythritol + ADP + H+ in the cytosol. 4-(cytidine 5'-diphospho)-2-C-methyl-D-erythritol kinase (EC 2.7.1.148), encoded by ispE.
- 2-phospho-4-(cytidine 5'-diphospho)-2-C-methyl-D-erythritol → 2-C-methyl-D-erythritol 2,4-cyclodiphosphate + CMP in the cytosol. 2-C-methyl-D-erythritol 2,4-cyclodiphosphate synthase (EC 4.6.1.12), encoded by ispF.
- 2-C-methyl-D-erythritol 2,4-cyclodiphosphate + 2 Flavodoxin reduced + H+ → 2 Flavodoxin semi oxidized + 1-hydroxy-2-methyl-2-(E)-butenyl 4-diphosphate + H2O in the cytosol. 2C-methyl-D-erythritol 2,4 cyclodiphosphate dehydratase, encoded by (fldB and ispG) or (fldA and ispG).
- 1-hydroxy-2-methyl-2-(E)-butenyl 4-diphosphate + H+ + NADH → Dimethylallyl diphosphate + H2O + NAD+ in the cytosol. 1-hydroxy-2-methyl-2-(E)-butenyl 4-diphosphate reductase (dmpp) (EC 1.17.1.2), encoded by ispH.
- Dimethylallyl diphosphate + Isopentenyl diphosphate → Geranyl diphosphate + Diphosphate in the cytosol. Dimethylallyltranstransferase (EC 2.5.1.1), encoded by ispA.
- Geranyl diphosphate + Isopentenyl diphosphate → Farnesyl diphosphate + Diphosphate in the cytosol. Geranyltranstransferase (EC 2.5.1.10), encoded by ispA.
- Farnesyl diphosphate + H2O + Protoheme → Heme O + Diphosphate in the cytosol. Heme O synthase (EC 2.5.1.-), encoded by cyoE.
- Farnesyl diphosphate + 5 Isopentenyl diphosphate → All-trans-Octaprenyl diphosphate + 5 Diphosphate in the cytosol. Octaprenyl pyrophosphate synthase (EC 2.5.1.90), encoded by ispB.
- 1,4-Dihydroxy-2-naphthoate + H+ + All-trans-Octaprenyl diphosphate → 2-Demethylmenaquinol 8 + CO2 + Diphosphate in the cytosol. 1,4-dihydroxy-2-naphthoate octaprenyltransferase (EC 2.5.1.74), encoded by menA.
- 2-Demethylmenaquinol 8 + S-Adenosyl-L-methionine → S-Adenosyl-L-homocysteine + H+ + Menaquinol 8 in the cytosol. S-adenosylmethione:2-demthylmenaquinole methyltransferase (menaquinone 8) (EC 2.1.1.163), encoded by ubiE.
- 4-Hydroxybenzoate + All-trans-Octaprenyl diphosphate → 3-Octaprenyl-4-hydroxybenzoate + Diphosphate in the cytosol. Hydroxybenzoate octaprenyltransferase (EC 2.5.1.39), encoded by ubiA.
- 3-Octaprenyl-4-hydroxybenzoate + H+ → 2-Octaprenylphenol + CO2 in the cytosol. Octaprenyl-hydroxybenzoate decarboxylase (EC 4.1.1.98), encoded by ubiD and ubiX.
- 2-Octaprenylphenol + 0.5 O2 → 2-Octaprenyl-6-hydroxyphenol in the cytosol. 2-Octaprenylphenol hydroxylase, encoded by ubiB.
- 2-Octaprenyl-6-hydroxyphenol + S-Adenosyl-L-methionine → 2-Octaprenyl-6-methoxyphenol + S-Adenosyl-L-homocysteine + H+ in the cytosol. 2-octaprenyl-6-hydroxyphenol methylase (EC 2.1.1.222), encoded by ubiG.
- 2-Octaprenyl-6-methoxyphenol + 0.5 O2 → 2-Octaprenyl-6-methoxy-1,4-benzoquinol in the cytosol. 2-octaprenyl-6-methoxyphenol hydroxylase, encoded by ubiH.
- 2-Octaprenyl-6-methoxy-1,4-benzoquinol + S-Adenosyl-L-methionine → 2-Octaprenyl-3-methyl-6-methoxy- 1,4-benzoquinol + S-Adenosyl-L-homocysteine + H+ in the cytosol. 2-Octaprenyl-6-methoxy-benzoquinol methylase (EC 2.1.1.201), encoded by ubiE.
- 2-Octaprenyl-3-methyl-6-methoxy- 1,4-benzoquinol + 0.5 O2 → 2-Octaprenyl-3-methyl-5-hydroxy-6-methoxy-1,4-benzoquinol in the cytosol. 2-Octaprenyl-3-methyl-6-methoxy-1,4-benzoquinol hydroxylase, encoded by ubiF.
- 2-Octaprenyl-3-methyl-5-hydroxy-6-methoxy-1,4-benzoquinol + S-Adenosyl-L-methionine → S-Adenosyl-L-homocysteine + H+ + Ubiquinol-8 in the cytosol. 3-Dimethylubiquinonol 3-methyltransferase (EC 2.1.1.64), encoded by ubiG.
- 2-Octaprenyl-3-methyl-6-methoxy- 1,4-benzoquinol + 2 ATP + 3 H2O + NAD+ → 2-Octaprenyl-3-methyl-5-hydroxy-6-methoxy-1,4-benzoquinol + 2 ADP + 3 H+ + NADH + 2 Phosphate in the cytosol. 2-Octaprenyl-3-methyl-6-methoxy-1,4-benzoquinol hydroxylase (anaerobic), no gene assigned.
- 2-Octaprenyl-6-methoxyphenol + 2 ATP + 3 H2O + NAD+ → 2-Octaprenyl-6-methoxy-1,4-benzoquinol + 2 ADP + 3 H+ + NADH + 2 Phosphate in the cytosol. 2-octaprenyl-6-methoxyphenol hydroxylase (anaerobic), no gene assigned.
- 2-Octaprenylphenol + 2 ATP + 3 H2O + NAD+ → 2-Octaprenyl-6-hydroxyphenol + 2 ADP + 3 H+ + NADH + 2 Phosphate in the cytosol. 2-Octaprenylphenol hydroxylase (anaerobic), no gene assigned.
- Farnesyl diphosphate + 8 Isopentenyl diphosphate → 8 Diphosphate + Undecaprenyl diphosphate in the cytosol. Undecaprenyl diphosphate synthase (EC 2.5.1.31), encoded by ispU.
- Isopentenyl diphosphate ⇌ Dimethylallyl diphosphate in the cytosol. Isopentenyl-diphosphate D-isomerase (EC 5.3.3.2), encoded by idi.
- 1-hydroxy-2-methyl-2-(E)-butenyl 4-diphosphate + H+ + NADH → H2O + Isopentenyl diphosphate + NAD+ in the cytosol. 1-hydroxy-2-methyl-2-(E)-butenyl 4-diphosphate reductase (ipdp) (EC 1.17.1.2), encoded by ispH.
- 1-deoxy-D-xylulose 5-phosphate + NAD+ + O-Phospho-4-hydroxy-L-threonine → CO2 + 2 H2O + H+ + NADH + Pyridoxine 5'-phosphate + Phosphate in the cytosol. Pyridoxine 5'-phosphate synthase, encoded by pdxA and pdxJ.
- NAD+ + Pyridoxine 5'-phosphate → H+ + NADH + Pyridoxal 5'-phosphate in the cytosol. Pyridoxine 5'-phosphate oxidase (anaerboic, no gene assigned.
- D-Alanine + Pyridoxal 5'-phosphate → Pyridoxamine 5'-phosphate + Pyruvate in the cytosol. D-alanine transaminase, encoded by glyA or ltaE.
- H2O + Pyridoxamine 5'-phosphate → Phosphate + Pyridoxamine in the cytosol. Hypothetical enyme (EC 3.1.3.74), no gene assigned.
- ATP + Pyridoxamine → ADP + H+ + Pyridoxamine 5'-phosphate in the cytosol. Pyridoxamine kinase (EC 2.7.1.35), encoded by pdxK.
- H2O + O2 + Pyridoxamine 5'-phosphate → Hydrogen peroxide + Ammonium + Pyridoxal 5'-phosphate in the cytosol. Pyridoxamine 5'-phosphate oxidase (EC 1.4.3.5), encoded by pdxH.
- L-Alanine + Pyridoxal 5'-phosphate → Pyridoxamine 5'-phosphate + Pyruvate in the cytosol. Alanine transaminase, encoded by ltaE or glyA.
- H2O + Pyridoxal 5'-phosphate → Phosphate + Pyridoxal in the cytosol. Pyridoxal 5-phosphate phosphatase (EC 3.1.3.74), encoded by cof or yigL or ybhA.
- ATP + Pyridoxal → ADP + H+ + Pyridoxal 5'-phosphate in the cytosol. Pyridoxal kinase (EC 2.7.1.35), encoded by pdxY or pdxK.
- O2 + Pyridoxine 5'-phosphate → Hydrogen peroxide + Pyridoxal 5'-phosphate in the cytosol. Pyridoxine 5'-phosphate oxidase (EC 1.4.3.5), encoded by pdxH.
- H2O + Pyridoxine 5'-phosphate → Phosphate + Pyridoxine in the cytosol. Pyridoxine 5-phosphate phosphatase (EC 3.1.3.74), encoded by ybhA.
- ATP + Pyridoxine → ADP + H+ + Pyridoxine 5'-phosphate in the cytosol. Pyridoxine kinase (EC 2.7.1.35), encoded by pdxK.
- ATP + Dehydroglycine + 1-deoxy-D-xylulose 5-phosphate + H+ + IscS with bound sulfur + NADPH → 4-Methyl-5-(2-phosphoethyl)-thiazole + AMP + CO2 + 2 H2O + IscS sulfur acceptor protein + NADP+ + Diphosphate in the cytosol. Thiazole phosphate synthesis, encoded by iscS and thiF and thiH and thiI and thiS.
- 2-Methyl-4-amino-5-hydroxymethylpyrimidine diphosphate + 4-Methyl-5-(2-phosphoethyl)-thiazole + H+ → Diphosphate + Thiamin monophosphate in the cytosol. Thiamine-phosphate diphosphorylase (EC 2.5.1.3), encoded by thiE.
- ATP + Thiamin monophosphate → ADP + Thiamine diphosphate in the cytosol. Thiamine-phosphate kinase (EC 2.7.4.16), encoded by thiL.
- H2O + Thiamine diphosphate → H+ + Phosphate + Thiamin monophosphate in the cytosol. Thiamin pyrophosphatase (EC 3.6.1.-, 3.6.1.15), encoded by nudJ.
- ADP + H+ + Thiamine diphosphate → Adenosine thiamine triphosphate + Phosphate in the cytosol. ThDP adenylyl transferase (EC 2.7.7), no gene assigned.
- L-Cysteine + IscS sulfur acceptor protein → L-Alanine + IscS with bound sulfur in the cytosol. ISC Cysteine desulfuration, encoded by iscS.
- L-Alanine + Pimeloyl-[acyl-carrier protein] → 8-Amino-7-oxononanoate + Acyl carrier protein + CO2 in the cytosol. 8-amino-7-oxononanoate synthase (EC 2.3.1.47), encoded by bioF.
- 8-Amino-7-oxononanoate + S-Adenosyl-L-methionine ⇌ S-Adenosyl-4-methylthio-2-oxobutanoate + 7,8-Diaminononanoate in the cytosol. Adenosylmethionine-8-amino-7-oxononanoate transaminase (EC 2.6.1.62), encoded by bioA.
- ATP + CO2 + 7,8-Diaminononanoate → ADP + Dethiobiotin + 3 H+ + Phosphate in the cytosol. Dethiobiotin synthase (EC 6.3.3.3), encoded by bioD.
- [2Fe-2S] iron-sulfur cluster + S-Adenosyl-L-methionine + Dethiobiotin → [2Fe-1S] desulfurated iron-sulfur cluster + Biotin + 5'-Deoxyadenosine + H+ + L-Methionine in the cytosol. Biotin synthase, encoded by bioB.
- [2Fe-1S] desulfurated iron-sulfur cluster + IscS with bound sulfur + IscU scaffold protein → 4 H+ + IscS sulfur acceptor protein + IscU with bound [2Fe-2S] cluster in the cytosol. ISC [2Fe-2S] regeneration, encoded by iscS and iscU.
- FADH2 + 2 Fe2+ + 2 IscS with bound sulfur + IscU with bound [2Fe-2S] cluster → FAD + 6 H+ + 2 IscS sulfur acceptor protein + IscU with two bound [2Fe-2S] clusters in the cytosol. ISC [2Fe-2S] Synthesis II, encoded by cyaY and iscS and iscU.
- FADH2 + 2 H+ + IscU with two bound [2Fe-2S] clusters → FAD + IscU with bound [4Fe-4S] cluster in the cytosol. ISC [4Fe-4S] Reduction, encoded by iscU.
- 4 H+ + IscU with bound [4Fe-4S] cluster → [4Fe-4S] iron-sulfur cluster + IscU scaffold protein in the cytosol. ISC [4Fe-4S] Transfer, encoded by iscA and iscU.
- 2 [4Fe-4S] iron-sulfur cluster + Hydrogen peroxide + 2 H+ → 2 [3Fe-4S] damaged iron-sulfur cluster + 2 Iron (Fe3+) + 2 H2O in the cytosol. Iron-sulfur cluster damage (peroxide, spontaneous), spontaneous (no gene).
- [3Fe-4S] damaged iron-sulfur cluster + Fe2+ → [4Fe-4S] iron-sulfur cluster in the cytosol. Iron-sulfur cluster repair, encoded by ytfE.
- 2 [4Fe-4S] iron-sulfur cluster + 2 H+ + 2 Nitric oxide → 2 [3Fe-4S] damaged iron-sulfur cluster + 2 Iron (Fe3+) + H2O + Nitrous oxide in the cytosol. Iron-sulfur cluster damage (nitrous oxide, spontaneous), spontaneous (no gene).
- FADH2 + 2 Iron (Fe3+) → FAD + 2 Fe2+ + 2 H+ in the cytosol. Fe(III) reduction, encoded by fre.
- Fe2+ + Protoporphyrin → 2 H+ + Protoheme in the cytosol. Ferrochelatase (EC 4.99.1.1), encoded by hemH.
- FADH2 + 2 Fe2+ + 2 IscS with bound sulfur + IscU scaffold protein → FAD + 6 H+ + 2 IscS sulfur acceptor protein + IscU with bound [2Fe-2S] cluster in the cytosol. ISC [2Fe-2S] Synthesis, encoded by cyaY and iscS and iscU.
- 4 H+ + IscU with bound [2Fe-2S] cluster → [2Fe-2S] iron-sulfur cluster + IscU scaffold protein in the cytosol. ISC [2Fe-2S] Transfer, encoded by iscA and iscU.
- ATP + FADH2 + 2 Fe2+ + H2O + SufBCD scaffold complex + 2 SufSE with bound sulfur → ADP + FAD + 7 H+ + Phosphate + SufBCD with bound [2Fe-2S] cluster + 2 SufSE sulfur acceptor complex in the cytosol. SUF [2Fe-2S] Synthesis, encoded by cyaY and sufB and sufC and sufD and sufE and sufS.
- ATP + FADH2 + 2 Fe2+ + H2O + SufBCD with bound [2Fe-2S] cluster + 2 SufSE with bound sulfur → ADP + FAD + 7 H+ + Phosphate + SufBCD with two bound [2Fe-2S] clusters + 2 SufSE sulfur acceptor complex in the cytosol. SUF [2Fe-2S] Synthesis II, encoded by cyaY and sufB and sufC and sufD and sufE and sufS.
- FADH2 + 2 H+ + SufBCD with two bound [2Fe-2S] clusters → FAD + SufBCD with bound [4Fe-4S] cluster in the cytosol. SUF [4Fe-4S] Reduction, encoded by sufB and sufC and sufD.
- 4 H+ + SufBCD with bound [4Fe-4S] cluster → [4Fe-4S] iron-sulfur cluster + SufBCD scaffold complex in the cytosol. SUF [4Fe-4S] Transfer, encoded by sufA and sufB and sufC and sufD.
- [4Fe-4S] iron-sulfur cluster + 2 S-Adenosyl-L-methionine + H+ + NAD+ + Octanoate (protein bound) → [2Fe-2S] iron-sulfur cluster + 2 5'-Deoxyadenosine + 2 Fe2+ + Lipoate (protein bound) + 2 L-Methionine + NADH in the cytosol. Lipoate synthase, encoded by lipA.
- 5'-Deoxyadenosine + H2O → 5'-deoxyribose + Adenine in the cytosol. 5'-deoxyadenosine nuclosidase, encoded by mtn.
- Fe2+ + Sirohydrochlorin → 3 H+ + Siroheme in the cytosol. Sirohydrochlorin ferrochelatase (EC 4.99.1.4), encoded by cysG.
- [2Fe-1S] desulfurated iron-sulfur cluster + ATP + H2O + SufBCD scaffold complex + SufSE with bound sulfur → ADP + 5 H+ + Phosphate + SufBCD with bound [2Fe-2S] cluster + SufSE sulfur acceptor complex in the cytosol. SUF [2Fe-2S] regeneration, encoded by sufB and sufC and sufD and sufE and sufS.
- 4 H+ + SufBCD with bound [2Fe-2S] cluster → [2Fe-2S] iron-sulfur cluster + SufBCD scaffold complex in the cytosol. SUF [2Fe-2S] Transfer, encoded by sufA and sufB and sufC and sufD.
- L-Cysteine + SufSE sulfur acceptor complex → L-Alanine + SufSE with bound sulfur in the cytosol. SUF Cysteine desulfuration, encoded by sufE and sufS.
- IscS with bound sulfur + MoaD Protein with bound AMP + NADH → AMP + IscS sulfur acceptor protein + MoaD Protein with thiocarboxylate + NAD+ in the cytosol. MoaD sulfuration (nadh, assumed), encoded by iscS and moaD.
- Cyclic pyranopterin monophosphate + Copper + 2 MoaD Protein with thiocarboxylate → 5 H+ + 2 MoaD Protein with carboxylate + Molybdopterin in the cytosol. Molybdopterin synthase, encoded by moaD and moaE.
- ATP + H+ + MoaD Protein with carboxylate → MoaD Protein with bound AMP + Diphosphate in the cytosol. Molybdopterin synthase sulfurylase, encoded by moeB.
- ATP + H+ + Molybdopterin → Adenylated molybdopterin + Diphosphate in the cytosol. Molybdopterin adenylyltransferase (EC 2.7.7.75), encoded by mog.
- Molybdenum cofactor + Adenylated molybdopterin → AMP + Bis-molybdenum cofactor + Copper in the cytosol. Bis-molybdenum cofactor synthase, encoded by moeA.
- Bis-molybdenum cofactor + GTP + H+ → Bis-molybdopterin mono-guanine dinucleotide + Diphosphate in the cytosol. Bis-molybdopterin guanine dinucleotide synthase (single GDP), encoded by mobA or (mobA and mobB).
- Bis-molybdopterin mono-guanine dinucleotide + GTP + H+ → Bis-molybdopterin guanine dinucleotide + Diphosphate in the cytosol. Bis-molybdopterin guanine dinucleotide synthase, encoded by mobA or (mobA and mobB).
- Adenylated molybdopterin + Tungsten binding cofactor → AMP + Tungsten bispterin cofactor + Copper in the cytosol. Tungsten bispterin cofactor synthase, encoded by moeA.
- Tungsten bispterin cofactor + GTP + H+ → Tungsten bispterin cofactor mono-guanine dinucleotide + Diphosphate in the cytosol. Tungsten bispterin guanine dinucleotide synthase (single GDP), encoded by mobA or (mobA and mobB).
- Tungsten bispterin cofactor mono-guanine dinucleotide + GTP + H+ → Tungsten bispterin cofactor guanine dinucleotide + Diphosphate in the cytosol. Tungsten bispterin guanine dinucleotide synthase, encoded by mobA or (mobA and mobB).
- 2 H+ + Molybdate + Adenylated molybdopterin → AMP + Copper + H2O + Molybdenum cofactor in the cytosol. Molybdenum cofactor synthase, encoded by moeA.
- CTP + H+ + Molybdenum cofactor → Molybdopterin cytosine dinucleotide + Diphosphate in the cytosol. Molybdopterin cytidine dinucleotide synthase, encoded by mocA.
- GTP + H+ + Molybdenum cofactor → Molybdopterin guanine dinucleotide + Diphosphate in the cytosol. Molybdopterin guanine dinucleotide synthase, encoded by mobA or (mobA and mobB).
- 2 H+ + Adenylated molybdopterin + Tungstate → AMP + Copper + H2O + Tungsten binding cofactor in the cytosol. Tungsten pterin cofactor synthase, encoded by moeA.
- ATP + L-Cysteine + L-Glutamate → ADP + Gamma-L-Glutamyl-L-cysteine + H+ + Phosphate in the cytosol. Gamma-glutamylcysteine synthetase (EC 6.3.2.2), encoded by gshA.
- ATP + Gamma-L-Glutamyl-L-cysteine + Glycine → ADP + Reduced glutathione + H+ + Phosphate in the cytosol. Glutathione synthetase (EC 6.3.2.3), encoded by gshB.
- Formaldehyde + Reduced glutathione ⇌ Hydroxymethylglutathione in the cytosol. Formaldehyde glutathione ligase (spontaneous) (EC 4.4.1.22), spontaneous (no gene).
- Hydroxymethylglutathione + NAD+ ⇌ S-Formylglutathione + H+ + NADH in the cytosol. Formaldehyde dehydrogenase (EC 1.1.1.284), encoded by frmA.
- S-Formylglutathione + H2O → Formate + Reduced glutathione + H+ in the cytosol. S-Formylglutathione hydralase (EC 3.1.2.12), encoded by yeiG or frmB.
- Oxidized glutathione + H+ + NADPH ⇌ 2 Reduced glutathione + NADP+ in the cytosol. Glutathione oxidoreductase (EC 1.8.1.7), encoded by gor.
- ATP + L-Glutamate + TRNA (Glu) → AMP + L-Glutamyl-tRNA(Glu) + Diphosphate in the cytosol. Glutamyl-tRNA synthetase (EC 6.1.1.17, 6.1.1.24), encoded by gltX.
- L-Glutamyl-tRNA(Glu) + H+ + NADPH → L-Glutamate 1-semialdehyde + NADP+ + TRNA (Glu) in the cytosol. Glutamyl-tRNA reductase (EC 1.2.1.70), encoded by hemA.
- L-Glutamate 1-semialdehyde ⇌ 5-Amino-4-oxopentanoate in the cytosol. Glutamate-1-semialdehyde aminotransferase (EC 5.4.3.8), encoded by hemL.
- 2 5-Amino-4-oxopentanoate → 2 H2O + H+ + Porphobilinogen in the cytosol. Porphobilinogen synthase (EC 4.2.1.24), encoded by hemB.
- H2O + 4 Porphobilinogen → Hydroxymethylbilane + 4 Ammonium in the cytosol. Hydroxymethylbilane synthase (EC 2.5.1.61, 4.3.1.8), encoded by hemC.
- Hydroxymethylbilane → H2O + Uroporphyrinogen III in the cytosol. Uroporphyrinogen-III synthase (EC 4.2.1.75), encoded by hemD.
- 2 S-Adenosyl-L-methionine + Uroporphyrinogen III → 2 S-Adenosyl-L-homocysteine + Dihydrosirohydrochlorin + H+ in the cytosol. Uroporphyrinogen methyltransferase (EC 2.1.1.107), encoded by hemX or cysG.
- Dihydrosirohydrochlorin + NAD+ → H+ + NADH + Sirohydrochlorin in the cytosol. Sirohydrochlorin dehydrogenase (NAD) (EC 1.3.1.76), encoded by cysG.
- 4 H+ + Uroporphyrinogen III → 4 CO2 + Coproporphyrinogen III in the cytosol. Uroporphyrinogen decarboxylase (uroporphyrinogen III) (EC 4.1.1.37), encoded by hemE.
- Coproporphyrinogen III + 2 H+ + O2 → 2 CO2 + 2 H2O + Protoporphyrinogen IX in the cytosol. Coproporphyrinogen oxidase (O2 required) (EC 1.3.3.3), encoded by hemF.
- 1.5 O2 + Protoporphyrinogen IX → 3 H2O + Protoporphyrin in the cytosol. Protoporphyrinogen oxidase (aerobic) (EC 1.3.3.4), encoded by hemG.
- 3 Fumarate + Protoporphyrinogen IX → Protoporphyrin + 3 Succinate in the cytosol. Protoporphyrinogen oxidase (anaerobic) (EC 1.3.3.4), encoded by hemG.
- 2 S-Adenosyl-L-methionine + Coproporphyrinogen III → 2 CO2 + 2 5'-Deoxyadenosine + 2 L-Methionine + Protoporphyrinogen IX in the cytosol. Oxygen Independent coproporphyrinogen-III oxidase (EC 1.3.98.3, 1.3.99.22), encoded by hemN.
- L-Glutamate + 2-Oxo-3-hydroxy-4-phosphobutanoate ⇌ 2-Oxoglutarate + O-Phospho-4-hydroxy-L-threonine in the cytosol. O-Phospho-4-hydroxy-L-threonine:2-oxoglutarate aminotransferase (EC 2.6.1.52), encoded by serC.
- 2-Oxoglutarate + H+ + Isochorismate → 2-succinyl-5-enolpyruvyl-6-hydroxy-3-cyclohexene-1-carboxylate + CO2 in the cytosol. 2-succinyl-5-enolpyruvyl-6-hydroxy-3-cyclohexene-1-carboxylate synthase (EC 2.2.1.9), encoded by menD.
- 2-succinyl-5-enolpyruvyl-6-hydroxy-3-cyclohexene-1-carboxylate → 2-Succinyl-6-hydroxy-2,4-cyclohexadiene-1-carboxylate + Pyruvate in the cytosol. 2-succinyl-6-hydroxy-2,4-cyclohexadiene 1-carboxylate synthase (EC 4.2.99.20), encoded by menH.
- 2-Succinyl-6-hydroxy-2,4-cyclohexadiene-1-carboxylate → H2O + O-Succinylbenzoate in the cytosol. O-succinylbenzoate-CoA synthase (EC 4.2.1.113), encoded by menC.
- ATP + CoA + O-Succinylbenzoate → AMP + Diphosphate + O-Succinylbenzoyl-CoA in the cytosol. O-succinylbenzoate-CoA ligase (EC 6.2.1.26), encoded by menE.
- H+ + O-Succinylbenzoyl-CoA → 1,4-dihydroxy-2-napthoyl-CoA + H2O in the cytosol. 1,4-dihydroxy-2-napthoyl-CoA synthase, encoded by menB.
- 1,4-dihydroxy-2-napthoyl-CoA + H2O → CoA + 1,4-Dihydroxy-2-naphthoate + H+ in the cytosol. 1,4-dihydroxy-2-napthoyl-CoA thioesterase, encoded by ybgC.
- H2O + O-Phospho-4-hydroxy-L-threonine → 4-Hydroxy-L-threonine + Phosphate in the cytosol. 4-Hydroxy-L-threonine synthase (EC 4.2.3.1), encoded by thrC.
- 5-amino-1-(5-phospho-D-ribosyl)imidazole + H2O + NAD+ → 4-Amino-2-methyl-5-phosphomethylpyrimidine + 2 Formate + 3 H+ + NADH in the cytosol. 4-amino-2-methyl-5-phosphomethylpyrimidine synthetase, encoded by thiC.
- 4-Amino-2-methyl-5-phosphomethylpyrimidine + ATP → 2-Methyl-4-amino-5-hydroxymethylpyrimidine diphosphate + ADP in the cytosol. Phosphomethylpyrimidine kinase (EC 2.7.4.7), encoded by thiD.
- 2-Methyl-4-amino-5-hydroxymethylpyrimidine diphosphate + H2O → 4-Amino-2-methyl-5-phosphomethylpyrimidine + H+ + Phosphate in the cytosol. 2-Methyl-4-amino-5-hydroxymethylpyrimidine diphosphatase, encoded by cof or nudJ.
- L-Aspartate + H+ → Beta-Alanine + CO2 in the cytosol. Aspartate 1-decarboxylase (EC 4.1.1.15, 4.1.1.11), encoded by panD.
- Beta-Alanine + ATP + (R)-Pantoate → AMP + H+ + (R)-Pantothenate + Diphosphate in the cytosol. Pantothenate synthase (EC 6.3.2.1), encoded by panC.
- ATP + (R)-Pantothenate → D-4'-Phosphopantothenate + ADP + H+ in the cytosol. Pantothenate kinase (EC 2.7.1.33), encoded by coaA.
- D-4'-Phosphopantothenate + CTP + L-Cysteine → N-((R)-4-Phosphopantothenoyl)-L-cysteine + CMP + H+ + Diphosphate in the cytosol. Phosphopantothenate-cysteine ligase (EC 6.3.2.5), encoded by dfp.
- N-((R)-4-Phosphopantothenoyl)-L-cysteine + H+ → CO2 + Pantetheine 4'-phosphate in the cytosol. Phosphopantothenoylcysteine decarboxylase (EC 4.1.1.36), encoded by dfp.
- ATP + H+ + Pantetheine 4'-phosphate → Dephospho-CoA + Diphosphate in the cytosol. Pantetheine-phosphate adenylyltransferase (EC 2.7.7.3), encoded by coaD.
- ATP + Dephospho-CoA → ADP + CoA + H+ in the cytosol. Dephospho-CoA kinase (EC 2.7.1.24), encoded by coaE.
- ATP + Dephospho-CoA → 2'-(5''-triphosphoribosyl)-3'-dephospho-CoA + Adenine in the cytosol. Triphosphoribosyl-dephospho-CoA synthase (EC 2.4.2.52), encoded by citG.
- L-Aspartate + Ubiquinone-8 → H+ + Iminoaspartate + Ubiquinol-8 in the cytosol. L-aspartate oxidase, encoded by nadB.
- Dihydroxyacetone phosphate + Iminoaspartate → 2 H2O + Phosphate + Quinolinate in the cytosol. Quinolinate synthase (EC 2.5.1.72), encoded by nadA.
- 2 H+ + 5-Phospho-alpha-D-ribose 1-diphosphate + Quinolinate → CO2 + Nicotinate D-ribonucleotide + Diphosphate in the cytosol. Nicotinate-nucleotide diphosphorylase (carboxylating) (EC 2.4.2.19), encoded by nadC.
- 5,6-Dimethylbenzimidazole + Nicotinate D-ribonucleotide → N1-(5-Phospho-alpha-D-ribosyl)-5,6-dimethylbenzimidazole + H+ + Nicotinate in the cytosol. Nicotinate-nucleotide dimethylbenzimidazole phosphoribosyltransferase (EC 2.4.2.21), encoded by cobT.
- N1-(5-Phospho-alpha-D-ribosyl)-5,6-dimethylbenzimidazole + H2O → Phosphate + N1-(alpha-D-ribosyl)-5,6-dimethylbenzimidazole in the cytosol. Alpha-ribazole 5-phosphate phosphatase (EC 3.1.3.73), encoded by cobC.
- Adenosine-GDP-cobinamide + N1-(alpha-D-ribosyl)-5,6-dimethylbenzimidazole → Adenosylcobalamin + GMP + H+ in the cytosol. Adenosylcobalamin 5'-phosphate synthase (EC 2.7.8.26), encoded by cobS.
- ATP + Cob(I)alamin + H+ ⇌ Adenosylcobalamin + Inorganic triphosphate in the cytosol. Cob(I)alamin adenosyltransferase (EC 2.5.1.17), encoded by btuR.
- ATP + Cobinamide + H+ ⇌ Adenosyl cobinamide + Inorganic triphosphate in the cytosol. Cobinamide adenyltransferase (EC 2.5.1.17), encoded by btuR.
- Adenosyl cobinamide + ATP → Adenosyl cobinamide phosphate + ADP + H+ in the cytosol. Adenosyl cobinamide kinase (EC 2.7.1.156), encoded by cobU.
- Adenosyl cobinamide phosphate + GTP + H+ → Adenosine-GDP-cobinamide + Diphosphate in the cytosol. Adenosyl cobinamide phosphate guanyltransferase (EC 2.7.7.62), encoded by cobU.
- ATP + H2O + Nicotinate + 5-Phospho-alpha-D-ribose 1-diphosphate → ADP + Nicotinate D-ribonucleotide + Phosphate + Diphosphate in the cytosol. Nicotinic acid mononucleotide pyrophosphorylase (EC 6.3.4.21), encoded by pncB.
- L-Aspartate + Menaquinone 8 → H+ + Iminoaspartate + Menaquinol 8 in the cytosol. L-aspartate oxidase, encoded by nadB.
- L-Aspartate + Fumarate → H+ + Iminoaspartate + Succinate in the cytosol. L-aspartate oxidase (EC 1.5.99), encoded by nadB.
- L-Aspartate + O2 → Hydrogen peroxide + H+ + Iminoaspartate in the cytosol. L-aspartate oxidase (EC 1.4.3.16), encoded by nadB.
- D-biotin d-sulfoxide + H+ + NADH → Biotin + H2O + NAD+ in the cytosol. Biotin sulfoxide reductase, encoded by bisC.
- D-biotin d-sulfoxide + H+ + NADPH → Biotin + H2O + NADP+ in the cytosol. Biotin sulfoxide reductase (EC 1.-.-.-), encoded by bisC.
- Chorismate → 4-Hydroxybenzoate + Pyruvate in the cytosol. Chorismate pyruvate lyase (EC 4.1.3.40), encoded by ubiC.
- GTP + H2O → Cyclic pyranopterin monophosphate + Diphosphate in the cytosol. Cyclic pyranopterin monophosphate synthase (EC 4.1.99.18), encoded by moaA and moaC.
- D-Ribulose 5-phosphate → 3,4-dihydroxy-2-butanone 4-phosphate + Formate + H+ in the cytosol. 3,4-Dihydroxy-2-butanone-4-phosphate synthase (EC 4.1.99.12), encoded by ribB.
- 4-(1-D-Ribitylamino)-5-aminouracil + 3,4-dihydroxy-2-butanone 4-phosphate → 6,7-Dimethyl-8-(1-D-ribityl)lumazine + 2 H2O + Phosphate in the cytosol. Riboflavin synthase (EC 2.5.1.9, 2.5.1.78), encoded by ribC.
- 2 6,7-Dimethyl-8-(1-D-ribityl)lumazine → 4-(1-D-Ribitylamino)-5-aminouracil + Riboflavin in the cytosol. Riboflavin synthase (EC 2.5.1.9), encoded by ribE.
- H+ + NADPH + Riboflavin → NADP+ + Reduced riboflavin in the cytosol. Flavin reductase (EC 1.5.1.41, 1.5.1.30), encoded by fre or (cysI and cysJ).
- H+ + NADH + Riboflavin → NAD+ + Reduced riboflavin in the cytosol. Flavin reductase (NAD) (EC 1.5.1.41, 1.5.1.36), encoded by fre.
- ATP + Riboflavin → ADP + FMN + H+ in the cytosol. Riboflavin kinase (EC 2.7.1.26), encoded by ribF.
- ATP + FMN + H+ → FAD + Diphosphate in the cytosol. FMN adenylyltransferase (EC 2.7.7.2), encoded by ribF.
- FMN + H+ + NADH → Reduced FMN + NAD+ in the cytosol. FMN reductase (EC 1.5.1.41, 1.5.1.42, 1.5.1.36, 1.5.1.39, 1.5.1.-), encoded by ssuE or fre.
- FMN + H+ + NADPH → Reduced FMN + NADP+ in the cytosol. FMN reductase (EC 1.5.1.38, 1.5.1.39, 1.5.1.-), encoded by fre or ssuE or (cysI and cysJ).
- 2,3-dihydroxybenzoylserine + H2O → 2,3-Dihydroxybenzoate + L-Serine in the cytosol. 2,3-dihydroxybenzoylserine hydrolase, no gene assigned.
- 2,3-Dihydro-2,3-dihydroxybenzoate + NAD+ ⇌ 2,3-Dihydroxybenzoate + H+ + NADH in the cytosol. 2,3-dihydro-2,3-dihydroxybenzoate dehydrogenase (EC 1.3.1.28), encoded by entA.
- 2,3-Dihydroxybenzoate + ATP + H+ → (2,3-Dihydroxybenzoyl)adenylate + Diphosphate in the cytosol. 2,3-dihydroxybenzoate adenylate synthase (EC 2.7.7.58), encoded by entE.
- 3 (2,3-Dihydroxybenzoyl)adenylate + 3 L-seryl-AMP → 6 AMP + Enterochelin + 9 H+ in the cytosol. Enterochelin synthase, encoded by entD.
- ATP + H+ + L-Serine ⇌ Diphosphate + L-seryl-AMP in the cytosol. (L-seryl)adenylate synthase, encoded by entF.
- ATP + 1-deoxy-D-xylulose → ADP + 1-deoxy-D-xylulose 5-phosphate + H+ in the cytosol. 1-Deoxy-D-xylulose kinase (EC 2.7.1), encoded by xylB.
- D-Erythrose 4-phosphate + H2O + NAD+ ⇌ 4-Phospho-D-erythronate + 2 H+ + NADH in the cytosol. Erythrose 4-phosphate dehydrogenase (EC 1.2.1.72), encoded by epd or gapA.
- 4-Phospho-D-erythronate + NAD+ ⇌ H+ + NADH + 2-Oxo-3-hydroxy-4-phosphobutanoate in the cytosol. Erythronate 4-phosphate (4per) dehydrogenase (EC 1.1.1.290), encoded by pdxB.
- FAD + H+ + NADH → FADH2 + NAD+ in the cytosol. FAD reductase (EC 1.5.1.37, 1.5.1.36, 1.5.1.45), encoded by fre.
- FAD + H+ + NADPH → FADH2 + NADP+ in the cytosol. FAD reductase (EC 1.5.1.45, 1.5.1.30), encoded by cysI and cysJ.
- ATP + GDP → AMP + H+ + Guanosine 3',5'-bis(diphosphate) in the cytosol. GDP diphosphokinase (EC 2.7.6.5), encoded by relA or spoT.
- H2O + Guanosine 3',5'-bis(diphosphate) → GDP + Diphosphate in the cytosol. Guanosine-3',5'-bis(diphosphate) 3'-diphosphatase (EC 3.1.7.2), encoded by spoT.
- ATP + GTP → AMP + Guanosine 3'-diphosphate 5'-triphosphate + H+ in the cytosol. GTP diphosphokinase (EC 2.7.6.5), encoded by relA.
- Guanosine 3'-diphosphate 5'-triphosphate + H2O → GTP + Diphosphate in the cytosol. Guanosine 3'-diphosphate 5'-triphosphate 3'-diphosphatase (EC 3.1.7.2), encoded by spoT.
- Guanosine 3'-diphosphate 5'-triphosphate + H2O → H+ + Phosphate + Guanosine 3',5'-bis(diphosphate) in the cytosol. Guanosine-5'-triphosphate,3'-diphosphate diphosphatase (EC 3.6.1.40, 3.6.1.11), encoded by gpp.
- 4-Methyl-5-(2-hydroxyethyl)-thiazole + ATP → 4-Methyl-5-(2-phosphoethyl)-thiazole + ADP + H+ in the cytosol. Hydroxyethylthiazole kinase (EC 2.7.1.50), encoded by thiM.
- 4-Amino-5-hydroxymethyl-2-methylpyrimidine + ATP → 4-Amino-2-methyl-5-phosphomethylpyrimidine + ADP + H+ in the cytosol. Hydroxymethylpyrimidine kinase (ATP) (EC 2.7.1.49), encoded by thiD or pdxK.
- Reduced glutathione + H2O → Cys Gly + L-Glutamate in the periplasm. Glutathione hydralase (periplasmic) (EC 3.4.19.13), encoded by ggt.
- GTP + H2O → 2-Amino-4-hydroxy-6-(erythro-1,2,3-trihydroxypropyl)dihydropteridine triphosphate + Formate + H+ in the cytosol. GTP cyclohydrolase I (EC 3.5.4.16), encoded by folE.
- 2-Amino-4-hydroxy-6-(erythro-1,2,3-trihydroxypropyl)dihydropteridine triphosphate + H2O → Acetaldehyde + 6-carboxy-5,6,7,8-tetrahydropterin + H+ + Inorganic triphosphate in the cytosol. 6-carboxy-5,6,7,8-tetrahydropterin synthase (EC 4.1.2.50), encoded by queD.
- 6-carboxy-5,6,7,8-tetrahydropterin + H+ → 7-deaza-7-carboxyguanine + Ammonium in the cytosol. 7-deaza-7-carboxyguanine synthase (EC 4.3.99.3), no gene assigned.
- ATP + 7-deaza-7-carboxyguanine + Ammonium → ADP + H2O + H+ + Phosphate + 7-cyano-7-carbaguanine in the cytosol. 7-cyano-7-carbaguanine synthase (EC 6.3.4.20), encoded by queC.
- 3 H+ + 2 NADPH + 7-cyano-7-carbaguanine → 2 NADP+ + 7-aminomethyl-7-deazaguanine in the cytosol. 7-cyano-7-deazaguanine reductase (EC 1.7.1.13), encoded by queF.
- 2-Amino-4-hydroxy-6-(erythro-1,2,3-trihydroxypropyl)dihydropteridine triphosphate + H2O → Dihydroneopterin monophosphate + H+ + Diphosphate in the cytosol. Dihydroneopterin triphosphate pyrophosphatase (EC 3.6.1.67), encoded by mutT or nudB.
- Dihydroneopterin monophosphate + H2O → Dihydroneopterin + Phosphate in the cytosol. Dihydroneopterin monophosphate dephosphorylase (EC 3.6.1.-), no gene assigned.
- Dihydroneopterin ⇌ 6-hydroxymethyl dihydropterin + Glycolaldehyde in the cytosol. Dihydroneopterin aldolase reversible (EC 4.1.2.25), encoded by folB.
- 6-hydroxymethyl dihydropterin + ATP → 6-hydroxymethyl-dihydropterin pyrophosphate + AMP + H+ in the cytosol. 6-hydroxymethyl-dihydropterin pyrophosphokinase (EC 2.7.6.3), encoded by folK.
- Dihydroneopterin ⇌ Dihydromonapterin in the cytosol. Dihydroneopterin epimerase, encoded by folB.
- Dihydromonapterin + H+ + NADPH → NADP+ + Tetrahydromonapterin in the cytosol. Dihydromonapterin reductase, encoded by folM.
- 2-Amino-4-hydroxy-6-(erythro-1,2,3-trihydroxypropyl)dihydropteridine triphosphate ⇌ Dihydromonapterin-triphosphate in the cytosol. Dihydroneopterin triphosphate 2'-epimerase (EC 5.1.99.), encoded by folX.
- GTP + 3 H2O → 2,5-Diamino-6-(ribosylamino)-4-(3H)-pyrimidinone 5'-phosphate + Formate + 2 H+ + Diphosphate in the cytosol. GTP cyclohydrolase II (25drapp) (EC 3.5.4.25), encoded by ribA.
- 2,5-Diamino-6-(ribosylamino)-4-(3H)-pyrimidinone 5'-phosphate + H2O + H+ → 5-Amino-6-(5'-phosphoribosylamino)uracil + Ammonium in the cytosol. Diaminohydroxyphosphoribosylaminopryrimidine deaminase (25drapp) (EC 3.5.4.26), encoded by ribD.
- 5-Amino-6-(5'-phosphoribosylamino)uracil + H+ + NADPH → 5-Amino-6-(5'-phosphoribitylamino)uracil + NADP+ in the cytosol. 5-amino-6-(5-phosphoribosylamino)uracil reductase (EC 1.1.1.193), encoded by ribD.
- 5-Amino-6-(5'-phosphoribitylamino)uracil + H2O → 4-(1-D-Ribitylamino)-5-aminouracil + Phosphate in the cytosol. Pyrimidine phosphatase (EC 3.1.3.104, 3.1.3.-), no gene assigned.
- H+ + Octanoyl-ACP (n-C8:0ACP) → Acyl carrier protein + Octanoate (protein bound) in the cytosol. Lipoyl(octanoyl) transferase, encoded by lipB.
- Chorismate ⇌ Isochorismate in the cytosol. Isochorismate synthase (EC 5.4.4.2), encoded by menF.
- H2O + Isochorismate → 2,3-Dihydro-2,3-dihydroxybenzoate + Pyruvate in the cytosol. Isochorismatase (EC 3.3.2.1), encoded by entB.
- Chorismate → Isochorismate in the cytosol. Isochorismate synthase (EC 5.4.4.2), encoded by entC.
- ATP + Lipoate → Lipoyl-AMP + Diphosphate in the cytosol. Lipoate-ATP adenylate transferase (EC 6.3.1.20, 2.7.7.63), encoded by lplA.
- Lipoyl-AMP → AMP + Lipoate (protein bound) in the cytosol. Lipoyl-adenylate protein ligase, encoded by lplA.
- S-Adenosyl-L-methionine + Malonyl CoA → S-Adenosyl-L-homocysteine + Malonyl-CoA methyl ester in the cytosol. Malonyl-CoA methyltransferase, encoded by bioC.
- H+ + Malonyl-[acyl-carrier protein] + Malonyl-CoA methyl ester → CO2 + CoA + 3-Oxo-glutaryl-[acyl-carrier protein] methyl ester in the cytosol. 3-Oxo-glutaryl-[ACP] methyl ester synthase, encoded by fabH.
- H+ + NADPH + 3-Oxo-glutaryl-[acyl-carrier protein] methyl ester → 3-Hydroxyglutaryl-[acyl-carrier protein] methyl ester + NADP+ in the cytosol. 3-Oxo-glutaryl-[ACP] methyl ester reductase, encoded by fabG.
- 3-Hydroxyglutaryl-[acyl-carrier protein] methyl ester → Enoylglutaryl-[acyl-carrier protein] methyl ester + H2O in the cytosol. 3-Oxo-glutaryl-[ACP] methyl ester dehydratase (EC 4.2.1.59), encoded by fabZ.
- Enoylglutaryl-[acyl-carrier protein] methyl ester + H+ + NADPH → Glutaryl-[acyl-carrier protein] methyl ester + NADP+ in the cytosol. Enoylglutaryl-[ACP] methyl ester reductase (EC 1.3.1.10), encoded by fabI.
- Glutaryl-[acyl-carrier protein] methyl ester + H+ + Malonyl-[acyl-carrier protein] → Acyl carrier protein + CO2 + 3-Oxo-pimeloyl-[acyl-carrier protein] methyl ester in the cytosol. 3-Oxo-pimeloyl-[ACP] methyl ester synthase, encoded by fabB.
- H+ + NADPH + 3-Oxo-pimeloyl-[acyl-carrier protein] methyl ester → 3-Hydroxypimeloyl-[acyl-carrier protein] methyl ester + NADP+ in the cytosol. 3-Oxo-pimeloyl-[ACP] methyl ester reductase, encoded by fabG.
- 3-Hydroxypimeloyl-[acyl-carrier protein] methyl ester → Enoylpimeloyl-[acyl-carrier protein] methyl ester + H2O in the cytosol. 3-Oxo-pimeloyl-[ACP] methyl ester dehydratase (EC 4.2.1.59), encoded by fabZ.
- Enoylpimeloyl-[acyl-carrier protein] methyl ester + H+ + NADPH → NADP+ + Pimeloyl-[acyl-carrier protein] methyl ester in the cytosol. Enoylpimeloyl-[ACP] methyl ester reductase (EC 1.3.1.10), encoded by fabI.
- H2O + Pimeloyl-[acyl-carrier protein] methyl ester → Methanol + Pimeloyl-[acyl-carrier protein] in the cytosol. Pimeloyl-[ACP] methyl ester esterase (EC 3.1.1.85), encoded by bioH.
- 3-Methyl-2-oxobutanoate + H2O + 5,10-Methylenetetrahydrofolate → 2-Dehydropantoate + 5,6,7,8-Tetrahydrofolate in the cytosol. 3-methyl-2-oxobutanoate hydroxymethyltransferase (EC 2.1.2.11), encoded by panB.
- 2-Dehydropantoate + H+ + NADPH → NADP+ + (R)-Pantoate in the cytosol. 2-dehydropantoate 2-reductase (EC 1.1.1.169), encoded by panE or ilvC.
- H2O + NAD+ → AMP + 2 H+ + NMN in the cytosol. NAD diphosphatase (EC 3.6.1.22, 3.6.1.9), encoded by nudC or ligA.
- ATP + H+ + NMN → NAD+ + Diphosphate in the cytosol. Nicotinamide-nucleotide adenylyltransferase (EC 2.7.7.18, 2.7.7.1), encoded by nadR or nadD.
- H2O + NMN → Ammonium + Nicotinate D-ribonucleotide in the cytosol. Nicotinamide-nucleotide amidase (EC 3.5.1.42), no gene assigned.
- H2O + NMN → H+ + Nicotinamide + Alpha-D-Ribose 5-phosphate in the cytosol. NMN nucleosidase (EC 3.2.2.14), no gene assigned.
- H2O + Nicotinamide → Nicotinate + Ammonium in the cytosol. Nicotinamidase (EC 3.5.1.19), encoded by pncA.
- ATP + NAD+ → ADP + H+ + NADP+ in the cytosol. NAD kinase (EC 2.7.1.23), encoded by nadK.
- H2O + NAD+ → ADPribose + H+ + Nicotinamide in the cytosol. NAD nucleosidase (EC 3.5.1.-, 3.2.2.5, 3.2.2.6), no gene assigned.
- H2O + NADP+ → NAD+ + Phosphate in the cytosol. NADP phosphatase (EC 3.1.3.2, 3.1.3.-, 3.1.3.1), no gene assigned.
- ATP + Deamino-NAD+ + Ammonium → AMP + H+ + NAD+ + Diphosphate in the cytosol. NAD synthase (nh3) (EC 6.3.5.1, 6.3.1.5), encoded by nadE.
- ATP + H+ + Octanoate (n-C8:0) → AMP + Octanoate (protein bound) + Diphosphate in the cytosol. Octanoate non-lipoylated apo domain ligase, encoded by lplA.
- ATP + Thiamin → ADP + H+ + Thiamin monophosphate in the cytosol. Thiamine kinase (EC 2.7.1.89), encoded by thiK.
- S-Adenosyl-L-methionine + NADPH + L-Tyrosine → P-Cresol + 5'-Deoxyadenosine + Dehydroglycine + H+ + L-Methionine + NADP+ in the cytosol. Tyrosine lyase (EC 4.1.99.19), encoded by thiG.

Genes: cof, nudJ, mtn, cobU, thrC, acpT, acpS, pabC, pabA, pabB, cobS, glyA, ltaE, bioA, ubiE, thiC, panD, nadB, bioF, btuR, queC, queF, moeA, mobA, mobB, bisC, ispE, bioB, ubiC, queD, moaA, moaC, hemF, hemN, ribD, ribB, bioD, entA, entE, folM, folA, folC, menA, menB, mutT, nudB, ybgC, folB, coaE, panE, ilvC, folP, folX, dxr, dxs, ispA, ispH, ubiG, xylB, epd, gapA, fabI, entD, hemH, fre, cysI, cysJ, ribF, ssuE, hemL, frmA, gshA, hemA, gltX, relA, spoT, gpp, ubiA, cyoE, thiM, hemC, thiD, pdxK, gor, folK, ggt, gshB, folE, ribA, idi, ytfE, lipB, lipA, iscS, iscU, cyaY, iscA, menF, entC, entB, lplA, bioC, ispD, fldB, ispG, fldA, ispF, moaD, mocA, panB, mog, moaE, moeB, nudC, ligA, nadR, nadD, pncA, nadK, cobT, nadC, nadE, pncB, fabB, panC, ispB, fabZ, fabG, fabH, serC, ubiF, ubiH, ubiD, ubiX, pdxH, pdxA, pdxJ, ubiB, ybhA, pdxB, bioH, coaA, hemB, dfp, hemG, cobC, sufB, sufC, sufD, sufE, sufS, sufA, menD, entF, coaD, yeiG, frmB, menH, cysG, pdxY, nadA, yigL, menE, menC, thiF, thiH, thiI, thiS, ribC, thiK, ribE, thiL, thiE, citG, thiG, ispU, hemX, hemD, hemE